Relations of Homo sapiens RPL23AP15 in Comparative Toxicogenomics Database, through Pathway Commons

RPL23AP15 is affected by 3,3',5,5'-tetrabromobisphenol A [PMID 33476716].